Organism: Bos taurus
Source: CORUM 5.0

Subunits:
GNAT1
GNB5
RGS9
RGS9BP

Complex: RGS9-GNB5-GNAT1-R9AP complex